Caption: Biosynthesis of L-homoalanine and its pharmaceutical applications. (A) Chemical synthetic routes of antiepileptic and antituberculosis drugs from the chiral intermediate L-homoalanine. (B) Constructing a nonnatural metabolic pathway for L-homoalanine fermentation. Engineered E. coli can overproduce the natural amino acid threonine from glucose. Threonine is converted to 2-ketobutyrate by threonine dehydratase. Then L-homoalanine is synthesized from 2-ketobutyrate by amination.
Paper: Expanding metabolism for total biosynthesis of the nonnatural amino acid L-homoalanine. Kechun Zhang, et al. Proc Natl Acad Sci U S A. 2010 Apr 6;107(14):6234-6239. PMC2852006, F1
Pathway figure: Biosynthesis of L-homoalanine and its pharmaceutical applications
